Organism: Hydrogenobaculum sp. (strain Y04AAS1)

Sub-pathway: pyridoxine 5'-phosphate from D-erythrose 4-phosphate
Step 4 of 5: 4-hydroxythreonine-4-phosphate dehydrogenase, gene pdxA (HY04AAS1_0974), UniProt B4U950, EC 1.1.1.262
  4-(phosphooxy)-L-threonine + NAD(+) = 3-amino-2-oxopropyl phosphate + CO2 + NADH [RHEA:32275]
  Cofactors: a divalent metal cation
  Location: Cytoplasm
  Evidence for the pathway: by similarity
Step 5 of 5: Pyridoxine 5'-phosphate synthase, gene pdxJ (HY04AAS1_0646), UniProt B4U872, EC 2.6.99.2
  3-amino-2-oxopropyl phosphate + 1-deoxy-D-xylulose 5-phosphate = pyridoxine 5'-phosphate + phosphate + 2 H2O + H(+) [RHEA:15265]
  Location: Cytoplasm
  Evidence for the pathway: by sequence model

Pathway: pyridoxine 5'-phosphate biosynthesis (cofactor biosynthesis) in Hydrogenobaculum sp. (strain Y04AAS1).
